A KEGG module

## Reaction steps
1. L-Lysine => D-Lysine. L-Lysine <=> D-Lysine (R00460, EC 5.1.1.10, 5.1.1.5); catalysed by amino-acid racemase (racX, ygeA, K25316), amino-acid racemase (alr, bsrV, K25317). Genes: E. coli ygeA.
2. D-Lysine => 6-Amino-2-oxohexanoate. D-Lysine <=> 6-Amino-2-oxohexanoate (R13034); catalysed by D-lysine oxidase (amaD, K26064).
3. 6-Amino-2-oxohexanoate => Delta1-Piperideine-2-carboxylate. 6-Amino-2-oxohexanoate <=> Delta1-Piperideine-2-carboxylate + H2O (R04175).
4. Delta1-Piperideine-2-carboxylate => L-Pipecolate. L-Pipecolate + NADP+ <=> Delta1-Piperideine-2-carboxylate + NADPH + H+ (R02203, EC 1.5.1.1, 1.5.1.21); catalysed by delta1-piperideine-2-carboxylate reductase (dpkA, lhpD, K13609).
5. L-Pipecolate => (S)-2,3,4,5-Tetrahydropyridine-2-carboxylate. (S)-2,3,4,5-Tetrahydropyridine-2-carboxylate <=> L-Pipecolate (R08414); catalysed by L-pipecolate oxidase (amaA, K26065).
6. (S)-2,3,4,5-Tetrahydropyridine-2-carboxylate => L-2-Aminoadipate 6-semialdehyde. (S)-2,3,4,5-Tetrahydropyridine-2-carboxylate + H2O <=> L-2-Aminoadipate 6-semialdehyde (R02317, EC 1.2.1.31, 1.4.1.18).
7. L-2-Aminoadipate 6-semialdehyde => L-2-Aminoadipate. L-2-Aminoadipate 6-semialdehyde <=> L-2-Aminoadipate (R13037); catalysed by L-aminoadipate-semialdehyde dehydrogenase (amaB, K26061).
8. L-2-Aminoadipate => 2-Oxoadipate. L-2-Aminoadipate + 2-Oxoglutarate <=> 2-Oxoadipate + L-Glutamate (R01939, EC 2.6.1.39); catalysed by 2-aminoadipate transaminase (K26062).
9. 2-Oxoadipate => (R)-2-Hydroxyglutarate. 2-Oxoadipate + Oxygen <=> (R)-2-Hydroxyglutarate + CO2 (R13011, EC 1.13.11.93); catalysed by 2-oxoadipate dioxygenase/decarboxylase (ydcJ, K25986). Genes: E. coli ydcJ.
10. (R)-2-Hydroxyglutarate => 2-Oxoglutarate. (R)-2-Hydroxyglutarate <=> 2-Oxoglutarate (R13036, EC 1.1.-.-); catalysed by (R)-2-hydroxyglutarate dehydrogenase (ydiJ, K26063). Genes: E. coli ydiJ.
11. 2-Oxoglutarate => Succinate. Glutarate + 2-Oxoglutarate + Oxygen <=> (S)-2-Hydroxyglutarate + Succinate + CO2 (R12216, EC 1.14.11.64); catalysed by glutarate dioxygenase (csiD, K15737). Genes: E. coli glaH.

## Required orthologs, block by block
1. amino-acid racemase (racX, ygeA, K25316) or amino-acid racemase (alr, bsrV, K25317)
2. D-lysine oxidase (amaD, K26064)
3. delta1-piperideine-2-carboxylate reductase (dpkA, lhpD, K13609)
4. L-pipecolate oxidase (amaA, K26065)
5. L-aminoadipate-semialdehyde dehydrogenase (amaB, K26061)
6. 2-aminoadipate transaminase (K26062)
7. 2-oxoadipate dioxygenase/decarboxylase (ydcJ, K25986)
8. (R)-2-hydroxyglutarate dehydrogenase (ydiJ, K26063)
9. glutarate dioxygenase (csiD, K15737)

## Logical definition
(K25316,K25317) K26064 K13609 K26065 K26061 K26062 K25986 K26063 K15737

This module is Lysine degradation, bacteria, L-lysine => D-lysine => succinate.
KEGG module M00960
Type: Pathway module

## Pathways
Lysine degradation (map00310)
Metabolic pathways (map01100)
Microbial metabolism in diverse environments (map01120)
